Organism: Homo sapiens
Category: Drug Action

Description:
Etoposide is an antineoplastic drug given orally or IV to treat cancers such as leukemias, lymphomas, lung, testicular, ovarian, and prostate cancers. It acts in rapidly dividing cells since this is a major property of cancer cells. This means that in addition to targeting cancers cells, it would also target other rapidly dividing cells like hair follicles. Etoposide enters the cell via the canalicular multispecific organic anion transporter 2 and goes into the nucleus where it forms a complex with DNA and topoisomerase II. DNA topoisomerase II is responsible for cutting and religating double stranded DNA. Etoposide binds to and inhibits topoisomerase II. This prevents the repair of single and double stranded breaks in the DNA, leading to errors in DNA synthesis. Etoposide is cell cycle phase specific. In the cell cycle, G1 involves cell growth, S includes DNA synthesis, G2 includes more growth, preparation for mitosis (produce new proteins) and DNA checkpoint replicated DNA is repaired and M is mitosis/cell division. Etioposide inhibits the S and G2 phases of the cell cycle. The errors during DNA synthesis eventually triggers the cell death pathway, leading to apoptosis of the cell. This prevents growth and progression of the cancer as the cancer cells are dying. Common side effects of etoposide are nausea, vomiting, myelosuppression, alopecia, abdominal pain, hypotension, stomatitis, diarrhea, fatigue, allergic reactions and constipation.

Proteins:
DNA topoisomerase 2-alpha (TOP2A, P11388); Canalicular multispecific organic anion transporter 2 (ABCC3, O15438)

Compounds and other labels in the diagram:
Apoptosis; Cell cycle; Etoposide; Magnesium; Organic Anion

References:
PMID 9813153, PMID 9738950, PMID 9827529, PMID 2845399, PMID 8393377, PMID 9795238

Pathway: Etoposide Anti-Cancer Action Pathway (SMP0122752)